# Glutamate ionotropic receptor AMPA type subunits
Organism: Homo sapiens
Source: HGNC, mainclass

Members (4):
1. GRIA1, GRIA2, GRIA3, GRIA4